# leucine-rich PPR motif-containing protein, mitochondrial
KEGG ortholog K17964
Symbol: LRPPRC

## Diseases
Leigh syndrome (H01354)
Cytochrome c oxidase (COX) deficiency (H01368)

## Functional classification
KEGG Orthology (KO) > Brite Hierarchies > Protein families: genetic information processing > Mitochondrial biogenesis
Mitochondrial biogenesis > Mitochondrial quality control factors > Mitochondrial respiratory chain complex assembly factors > Complex-IV assembly factors

## Genes in model organisms
Homo sapiens (human): LRPPRC
Mus musculus (house mouse): Lrpprc
Drosophila melanogaster (fruit fly): bsf, Lrpprc2
Caenorhabditis elegans (nematode): lrpr-1
Arabidopsis thaliana (thale cress): AT1G19290, AT5G55840, AT5G57250, AT5G61990
Rattus norvegicus (rat): Lrpprc
Danio rerio (zebrafish): lrpprc

## References
Cooper MP et al. Defects in energy homeostasis in Leigh syndrome French Canadian variant through PGC-1alpha/LRP130 complex. Genes Dev 20:2996-3009 (2006) doi:10.1101/gad.1483906
